SNAPC1: pathway-derived functional interactions
Reactome functional interaction network. Organism: Homo sapiens.

SNAPC1 acts on [catalysis, same complex, shared input] ELL, ELL2, ELL3, ICE1, ICE2, INTS1, INTS10, INTS11, INTS12, INTS13, INTS14, INTS2, INTS3, INTS4, INTS5, INTS6, INTS7, INTS8, INTS9, NABP1, NABP2, ZC3H8.
SNAPC1 is acted on by [activation] PCF11, SSU72, SUPT4H1, SUPT5H.
SNAPC1 is functionally linked, without direction, to [same complex, shared input] BDP1, BRF2, CCNK, CCNT1, CCNT2, CDK7, CDK9, CRCP, GTF2A1, GTF2A2, GTF2B, GTF2E1, GTF2E2, GTF2F1, GTF2F2, NCBP1, NCBP2, PHAX, POLR1C, POLR1D, POLR2A, POLR2B, POLR2C, POLR2D, POLR2E, POLR2F, POLR2G, POLR2H, POLR2I, POLR2J, POLR2K, POLR2L, POLR3A, POLR3B, POLR3C, POLR3D, POLR3E, POLR3F, POLR3G, POLR3GL, POLR3H, POLR3K, POU2F1, POU2F2, RPAP2, RPRD1A, RPRD1B, RPRD2, SP1, SRRT, TAF11, TAF13, TAF5, TAF6, TAF8, TAF9, TBP, ZNF143.
SNAPC1 is functionally linked, without direction, to [same complex] SNAPC2, SNAPC3, SNAPC4, SNAPC5.